STAG3: pathway-derived functional interactions
Reactome functional interaction network. Organism: Homo sapiens.

- STAG3 acts on and is acted on by [catalysis, same complex, shared input] H2AX, H3-4, H4C1, RAD21, REC8, SMC1A, SMC1B, SMC3, STAG1, STAG2, SYCP2, SYCP3.
- STAG3 is acted on by [catalysis, same complex, shared input] ATR, BRCA1.
- STAG3 is functionally linked, without direction, to [same complex, shared input] ACD, DIDO1, FKBP6, HSPA2, LMNA, LMNB1, POT1, SUN1, SUN2, SYCE1, SYCE2, SYCE3, SYCP1, SYNE1, SYNE2, TERF1, TERF2, TERF2IP, TEX12, TINF2, UBE2I.